Relations of Homo sapiens RRM1 in Comparative Toxicogenomics Database, through Pathway Commons
This database curates links between chemicals and genes. Its gene-to-gene pairs are inferred by rule, often only because both genes are linked to the same chemical, so the cited papers may not show a direct effect.

RRM1 has its expression controlled by FGF2 [PMID 37664457]; NOG [PMID 27188386].
RRM1 has its state changed by ABCC1 [PMID 12018890, 23052202, 26598702]; AQP7 [PMID 11972053, 32406909]; AQP9 [PMID 11972053, 15336539, 16968895, 19100828, 19341753, 23563754 and 3 more]; AS3MT [PMID 28537708, 32406909]; CSF3 [PMID 22940758, 26598702]; CTSL [PMID 23968587, 32406909]; GSTO1 [PMID 16930657, 32406909]; OGA; PNP [PMID 12928150, 19248796, 32406909]; SLC2A1 [PMID 17064664, 26598702]; SLCO1B1 [PMID 16479312, 32406909].
RRM1 is affected by 17beta-estradiol [PMID 16514628, 19167446]; 2,2',4,4'-Tetrabromodiphenyl ether [PMID 31675489]; 2,4,6-tribromophenol [PMID 31675489]; 3,3',5,5'-tetrabromobisphenol A [PMID 31675489]; 5-fluorouracil [PMID 15331170]; Arsenic Trioxide [PMID 25174355, 25335113, 25419056, 26598702]; Copper [PMID 20971185]; Dasatinib [PMID 20579391]; Enterolactone [PMID 19167446]; Mitotane [PMID 22547773]; N(alpha)-methyl-L-tryptophan [PMID 31054353]; Resveratrol [PMID 19167446, 23557933]; afimoxifene [PMID 16514628]; aflatoxin B1 [PMID 20106945]; all-trans-retinoic acid [PMID 33167477]; arsenite(3-) [PMID 32406909]; azathioprine [PMID 22623647]; benzo[a]pyrene [PMID 20504355, 22228805, 22610609, 27901495, 32234424]; benzo[a]pyrene diol epoxide I [PMID 20382639]; bis(2-chloroethyl) sulfide [PMID 25102026]; bisphenol A [PMID 21786754, 25181051, 29275510, 30903817, 31675489, 32145629 and 3 more]; caffeine [PMID 35688186]; cisplatin [PMID 27392435, 27594783]; cobalt dichloride [PMID 19376846]; coumestrol [PMID 19167446].
RRM1 is affected by cyclosporin A [PMID 17942131, 20106945, 21632981, 25562108]; decabromodiphenyl ether [PMID 31675489]; diazinon [PMID 16539210]; dicrotophos [PMID 28302478]; dorsomorphin [PMID 27188386]; doxorubicin [PMID 29803840]; enzyme inhibitor [PMID 23301498]; fulvestrant [PMID 16514628]; gemcitabine [PMID 25189999]; graphite [PMID 22157353]; hydrazone [PMID 28716444]; hydrogen peroxide [PMID 20044591, 23410634]; ivermectin [PMID 32959892]; lead(0) [PMID 19921347]; menadione [PMID 20044591, 23410634]; palbociclib [PMID 22869556]; paracetamol [PMID 17942131, 21420995, 22230336, 29067470, 33387578]; perfluorononanoic acid [PMID 32588087]; perfluorooctanoic acid [PMID 26879310]; phenobarbital [PMID 19136022, 19159669, 23091169]; phenylmercury acetate [PMID 26272509, 27188386]; picoxystrobin [PMID 33512557]; quercetin [PMID 21632981]; quinoline [PMID 18645022]; raloxifene hydrochloride [PMID 16514628].
RRM1 is affected by sodium arsenite [PMID 25199682, 29361514, 34032870]; sunitinib [PMID 31533062]; tert-butyl hydroperoxide [PMID 15336504, 23410634]; thapsigargin [PMID 22378314]; troglitazone [PMID 19140230]; urethane [PMID 28818685]; valproic acid [PMID 23179753, 28001369]; vorinostat [PMID 27188386].
RRM1 is in a complex with G3BP1.